Organism: Homo sapiens
Source: CollecTRI2
Regulator class: candidate transcription cofactor
Content: signed links from curated resources and from text mining of abstracts (ExTRI2); counts in brackets are statements of an increase or a decrease

Activated targets (3):
- AKT1 (AKT serine/threonine kinase 1): ExTRI2 (2 up, 0 down); PMID 35247377, 33096144
- JTB (jumping translocation breakpoint): ExTRI2; PMID 36543120
- CCND1 (cyclin D1): ExTRI2; PMID 33571243

Repressed targets (1):
- CTNNB1 (catenin beta 1): ExTRI2 (1 up, 1 down); PMID 35247377

Targets with no sign in the literature, given a positive sign by the database's default rules (5):
- PARG (poly(ADP-ribose) glycohydrolase): ExTRI2; PMID 36543120
- PARP1 (poly(ADP-ribose) polymerase 1): ExTRI2; PMID 36543120
- FOCAD (focadhesin): ExTRI2; PMID 31510016
- USP22 (ubiquitin specific peptidase 22): ExTRI2; PMID 31510016
- PTGES (prostaglandin E synthase): ExTRI2; PMID 31510016

Regulator: NUDT5 (nudix hydrolase 5)
